LAPTM4A
Organism: Homo sapiens
Identifier: Q15012
Protein name: Lysosomal-associated transmembrane protein 4A

Regulation collected from pathway and interaction resources:
1. AR (Androgen receptor) regulates transcription of LAPTM4A [HTRIdb; PMID 20610535]
2. FOXP3 (Forkhead box protein P3) regulates transcription of LAPTM4A [HTRIdb; PMID 20554955]
3. Binding partners, no direction known: TUBB3 [HPRD, SPIKE; PMID 16169070, 17145710]

Intercellular roles and location: intracellular, transmembrane
NetPath pathways: Epidermal growth factor receptor (EGFR)